Rap guanine nucleotide exchange factor 4
Class: enzyme
Family: Exchange proteins activated by cyclic AMP (EPACs)
Genes: human RAPGEF4; mouse Rapgef4; rat Rapgef4

Ligands:
1. ESI-09 (inhibitor, inhibition; pIC50 4.4-5.2; human; PMID 23066090, 24256330)
2. HJC 0350 (inhibitor, inhibition; pIC50 6.5; human; PMID 23286832)